capsaicin biosynthesis

7 reactions in ModelSEED biochemistry, ordered through shared intermediates.

1. S-Adenosyl-L-methionine:caffeoyl-CoA 3-O-methyltransferase (rxn01426): S-Adenosyl-L-methionine + Caffeoyl-CoA <=> S-Adenosyl-homocysteine + H+ + Feruloyl-CoA. EC 2.1.1.104
2. trans-feruloyl-CoA hydro-lyase (rxn04024): H2O + Feruloyl-CoA <=> 4-Hydroxy-3-methoxyphenyl-beta-hydroxypropionyl-CoA. EC 4.2.1.101; dG'0 -0.6 +/- 0.4 kcal/mol (eQuilibrator)
3. 3-hydroxy-3-(4-hydroxy-3-methoxyphenyl)propionyl-CoA:vanillin lyase (acetyl-CoA-forming) (rxn04025): 4-Hydroxy-3-methoxyphenyl-beta-hydroxypropionyl-CoA <=> Acetyl-CoA + Vanillin. EC 4.1.2.41; dG'0 0.4 +/- 0.3 kcal/mol (eQuilibrator)
4. RXN-8925.c (rxn25237): H+ + Vanillin + Aminated-Amine-Donors <=> Vanillylamine + Deaminated-Amine-Donors. EC 2.6.1.-
5. R09091 (rxn15958): Vanillylamine + 8-Methyl-6-nonenoic acid <=> H2O + Capsaicin. dG'0 0.3 +/- 0.4 kcal/mol (eQuilibrator)
6. RXN-8926.c (rxn25238): 3 H2O + H+ + Isobutyryl-CoA + 2 Malonyl-acyl-carrierprotein- <=> 4 O2 + CoA + 2 ACP + 8-Methyl-6-nonenoic acid
7. unnamed reaction (rxn41088): 9 NADPH + 8 H+ + Isobutyryl-CoA + 2 Malonyl-acyl-carrierprotein- <=> 5 H2O + 9 NADP + CoA + 2 ACP + 8-Methyl-6-nonenoic acid

Classes: Alkaloid Biosynthesis; Nitrogen-Containing Secondary Compound Biosynthesis; Secondary Metabolite Biosynthesis